Organism: Desulfovibrionales
Source: RegPrecise 3
Regulator type: Transcription factor
Genomes: Desulfovibrio vulgaris Hildenborough (4 genes); Desulfovibrio piger ATCC 29098 (4 genes); Desulfovibrio salexigens DSM 2638 (5 genes)
Most common sites: AAAGAAAGTTTTTTT, AGAGAAAGTTTTTTT, CATTAAAATTTCTTT, AAAAAAATATTTTTT, AACCAAAATTTCTTT, AAGAAAAATTTCTTT

Regulated gene orthologs, most conserved first:
- pflA (Pyruvate formate-lyase activating enzyme (EC 1.97.1.4)): 3 of 3 genomes (DVU2271, DESPIG_02143, Desal_3529)

Regulog: DVU2275 - Desulfovibrionales
Biological process: Pyruvate metabolism
Regulator family: Fis
